Curated chemical-gene interactions, Comparative Toxicogenomics Database
Organism: Homo sapiens

The compound results in decreased phosphorylation of protein:
- AURKB, STAT5B (PMID 29200404)

The compound results in decreased phosphorylation of protein mutant form:
- STAT5B (PMID 29200404)

Interactions in context:
- STAT5B protein mutant form results in increased susceptibility to the compound (PMID 29200404)

Effects on cell and tissue processes:
- the compound results in increased negative regulation of cell population proliferation, in T-Lymphocytes, Tumor Cells, Cultured (PMID 29200404)
- the compound inhibits the reaction [STAT5B protein mutant form results in increased tyrosine phosphorylation of STAT protein], in T-Lymphocytes, Tumor Cells, Cultured (PMID 29200404)

Compound: 1-cyclopropyl-3-(3-(5-morpholin-4-ylmethyl-1H-benzoimidazol-2-yl)-1H-pyrazol-4-yl)urea (MeSH C535237)
